SynGO synapse annotation of GSK3B
Organism: Homo sapiens
Type: Gene Ontology causal activity model
Rationale: Fig 1G and H, Overexpression of GSK3B inhibits LTP in CA3 neurons Literal: "To induce and record LTP, we placed a stimulating electrode in the perforant path and a recording electrode in CA3 region of rat hippocampus through a stereotaxic instrument.... To confirm the role of GSK-3, we transiently expressed wtGSK-3beta, dnGSK-3beta, or pcDNA into the rat brains. The efficient expression of GSK-3beta (see Fig. 4A, HA-tag) in the region of CA3 (Fig. 1A, black square) was confirmed by examination using a fluorescence microscope immediately after the electrophysiological recording (26 h after the transfection). After HFS, the PS amplitude increased to approximately 2.2- to 2.6-fold of the basal level in rats expressing pcDNA, whereas the increase was only approximately 1.4- to 1.6-fold of the basal level in rats overexpressing wtGSK-3beta. The levels of PS amplitude were restored to approximately 2.0- to 2.3-fold of the normal basal levels in rats expressing dnGSK-3beta and in rats expressing wtGSK-3beta with simultaneous treatment of SB216763 (Fig. 1G). Similar results were also observed by EPSP analysis (Fig. 1H). Together, these data strongly suggest that upregulation of GSK-3beta inhibits LTP." Fig. 4A and B, overexpression of GSK3B reduces expression of SynI. Literal "To explore whether GSK-3 affects SynI, we transiently expressed wtGSK-3beta, dnGSK-3beta, or pcDNA in the hippocampal CA3 region of the rats. LTP was recorded as indicated in Figure 1A at 24 h after the transfections, the level of SynI was measured by immunofluorescence staining. SynI was detected in both the cytoplasm and the processes of neurons in the pcDNA-transfected region of the brain slices. The staining of SynI was almost completely diminished in neurons expressing wtGSK-3beta and was significantly restored when dnGSK-3beta was expressed (Fig. 4A). These results indicate that activation of GSK-3 inhibits the expression of SynI after induction of LTP. To explore whether GSK-3 affects SynI independent of LTP, we measured the expression of SynI in 8 d in vitro (DIV) primary hippocampal neurons without potentiation treatment. Compared with nontransfected neurons in the same visual view, SynI staining became much weaker in neurons overexpressing wtGSK-3beta-HA (Fig. 4B, arrowheads). We selected 8-12 neurons from four independent experiments and analyzed the staining of Syn I in GSK-3beta-positive and -negative cells. We found that the staining intensity of Syn I in GSK-3beta-positive cells decreased to 35% of the control cells, in which GSK-3beta (HA-tag) was negative ( p < 0.01)." 9/11/2017 Pim - The authors propose a model for GSK3B action, where GSK3B acts exclusively in the presynaptic compartment. Postsynaptic effects are all attributed to perturbation of presynaptic GSK3B. This contradicts other papers that report a exclusive PSD localization of GSK3B in cortex (ticket #1787 and #1789). Because the authors postulate this model I refrain from making annotations of the postsynaptic effects. - The authors show that GSK3B activity regulates the expression level of SynI. This in turn can explain the effects on the SV release. However, since no further detail is given on the cause of the increased expression (more synthesis, chaperonne function, less degradation) I cannot incorporate this in the annotation (term missing from SynGO slim). Instead, only the (possibly) secondary effects on SV release are annotated.. Experimental description: Rat brains are used for the electrophysiological, biochemical and morphological experiments. Literal from M6M "Animals. Wistar rats (grade II, male, weight 250-300 g, 4 months old) were purchased from the Experimental Animal Center of Tongji Medical College." 9/11/2017 Pim - Species of overexpression constructs is not explicitly stated: "Wild-type and dominant-negative GSK-3β plasmids were gifts from Dr. J. R. Woodgett at Toronto University (Toronto, Ontario, Canada)". Authors contacted ([e-mail address], [e-mail address], dd 9/11/2017). Author responded: "I believe these two plasmids encode human GSK-3beta (and are HA-tagged). Jim Woodgett" - I have made annotation to human specie since wortmaninn is rather non-selective in my opinion.
Gene products: GSK3B

Annotated activities:
1. activity of GSK3B [cell fractionation, confocal microscopy, enzyme-linked immunoabsorbent assay, field potential recording, over expression analysis, pharmacological assay: PMID 17989287]
   part of: presynaptic modulation of chemical synaptic transmission (occurs in glutamatergic synapse (part of hippocampal formation)) [PMID 17989287]